Pathway: phosphatidylethanolamine biosynthesis
Organism: Shigella sonnei (strain Ss046)

Class: Phospholipid metabolism

Sub-pathway: phosphatidylethanolamine from CDP-diacylglycerol
Step 2 of 2: Phosphatidylserine decarboxylase proenzyme, gene psd (SSON_4345), UniProt Q3YUI0, EC 4.1.1.65
  a 1,2-diacyl-sn-glycero-3-phospho-L-serine + H(+) = a 1,2-diacyl-sn-glycero-3-phosphoethanolamine + CO2 [RHEA:20828]
  Cofactors: pyruvate
  Location: Cell membrane; Peripheral membrane protein
  Function: Catalyzes the formation of phosphatidylethanolamine (PtdEtn) from phosphatidylserine (PtdSer).
  Evidence for the pathway: by sequence model
